Curated chemical-gene interactions, Comparative Toxicogenomics Database
Organism: Suidae

Effects on cell and tissue processes:
- Meclofenamic Acid inhibits the reaction [the compound results in increased positive regulation of urine volume], in Kidney (PMID 3204526)
- the compound results in increased positive regulation of urine volume, in Kidney (PMID 3204526)
- Meclofenamic Acid inhibits the reaction [the compound results in increased renal sodium excretion], in Kidney (PMID 3204526)
- the compound results in increased renal sodium excretion, in Kidney (PMID 3204526)

Compound: Salicylic Acid (MeSH D020156)
